iAM_Pf480: Teichoic acid biosynthesis
Organism: Plasmodium falciparum 3D7
1 reaction and 1 gene.
The model file names no subsystems; reactions are grouped by the subsystem or pathway that their identifiers have in BiGG, VMH, KEGG or MetaCyc, so a group may be only a fragment of its pathway.

reaction | equation | compartment | EC | gene rule | PMID
Trans-hexaprenyltranstransferase | All trans Hexaprenyl diphosphate + Isopentenyl diphosphate => All-trans-Heptaprenyl diphosphate + Diphosphate | cytosol | 2.5.1.- | OPP | -